OptFlux repository model iMH805_775: genome-scale metabolic model of Saccharomyces cerevisiae
This is a reconstruction of the biochemical network of the yeast Saccharomyces cerevisiae carried out at a jamboree organized in April 2007 in the Manchester Centre for Integrative Systems Biology. It is the result of a consensus merger of two previous reconstructions.
Technical notes: The compartments included here have no volume defined; there are no reliable estimates available for those volumes yet. There are no kinetic functions defined for the reactions because this model only represents the chemical structure of the network (stoichiometry). All reactions are marked reversible because all chemical reactions are reversible.
The compartments included here have no volume defined; there are no reliable estimates available for those volumes yet.
There are no kinetic functions defined for the reactions because this model only represents the chemical structure of the network (stoichiometry).
All reactions are marked reversible because all chemical reactions are reversible.
This SBML representation of the yeast metabolic network is made available under the Creative Commons Attribution-Share Alike 3.0 Unported Licence (see www.creativecommons.org).

The model has 1857 reactions, 2152 metabolites and 0 genes. Metabolites by compartment: cytoplasm 1109, mitochondrion 381, extracellular 172, peroxisome 109, plasma membrane 98, mitochondrial membrane 82, nucleus 67, endoplasmic reticulum 50, vacuole 24, vacuolar membrane 24, Golgi membrane 16, Golgi 14, peroxisomal membrane 5, ER membrane 1.

Subsystems (reactions, genes):
- Transport, Extracellular: 310, 0
- Transport, Mitochondrial: 122, 0
- Reactions with no subsystem: 102, 0
- Nucleotide Salvage Pathway: 98, 0
- Fatty Acid Biosynthesis: 77, 0
- Complex Alcohol Metabolism: 67, 0
- Purine and Pyrimidine Biosynthesis: 66, 0
- Fatty Acid Degradation: 55, 0
- Tyrosine, Tryptophan, and Phenylalanine Metabolism: 53, 0
- Sphingolipid Metabolism: 45, 0
- Transport, Peroxisomal: 44, 0
- Alternate Carbon Metabolism: 38, 0
- tRNA charging: 38, 0
- Sterol Metabolism: 38, 0
- Arginine and Proline Metabolism: 37, 0
- Glycolysis/Gluconeogenesis: 35, 0
- Transport, Vacuolar: 34, 0
- Oxidative Phosphorylation: 34, 0
- NAD Biosynthesis: 30, 0
- Folate Metabolism: 29, 0
- Pyruvate Metabolism: 28, 0
- Other Amino Acid Metabolism: 26, 0
- Transport, Nuclear: 26, 0
- Pantothenate and CoA Biosynthesis: 23, 0
- Methionine Metabolism: 22, 0
- Pentose Phosphate Pathway: 22, 0
- Glutamate metabolism: 21, 0
- Valine, Leucine, and Isoleucine Metabolism: 20, 0
- Glycine and Serine Metabolism: 20, 0
- Galactose metabolism: 20, 0
- Threonine and Lysine Metabolism: 19, 0
- Citric Acid Cycle: 18, 0
- Thiamine Metabolism: 18, 0
- Histidine Metabolism: 18, 0
- Quinone Biosynthesis: 17, 0
- Transport, Endoplasmic Reticular: 16, 0
- Riboflavin Metabolism: 15, 0
- Other: 14, 0
- Porphyrin and Chlorophyll Metabolism: 13, 0
- Glycerolipid Metabolism: 13, 0
- Phospholipid Biosynthesis: 13, 0
- Cysteine Metabolism: 12, 0
- Anaplerotic reactions: 11, 0
- Alanine and Aspartate Metabolism: 11, 0
- Pyridoxine Metabolism: 9, 0
- Glycoprotein Metabolism: 8, 0
- Fructose and Mannose Metabolism: 7, 0
- Starch and Sucrose Metabolism: 5, 0
- Nitrogen Metabolism: 5, 0
- Asparagine metabolism: 5, 0
- Glutamine Metabolism: 4, 0
- Transport, Golgi Apparatus: 4, 0
- Fatty Acid Metabolism: 4, 0
- Methane Metabolism: 4, 0
- Phospholipid Metabolism: 4, 0
- Arabinose Metabolism: 3, 0
- Xylose Metabolism: 3, 0
- Anaplerotic Reactions: 2, 0
- Pyrimidine Metabolism: 1, 0
- Taurine Metabolism: 1, 0